Candidate Homo sapiens genes, from OCR of the figure and alias matching: KDM5A, NFKB1, NFKB2, REL, RELA, RELB, SOCS1

Caption: Schematic map displayed the underlying mechanism concerning extracellular vesicle (EV)-encapsulated miR-29b-3p-derived from bone marrow-derived mesenchymal stem cells (BMSCs) in osteoporosis. EV-encapsulated miR-29b-3p-derived from BMSCs potentiated osteogenic differentiation through blocking the suppressor of cytokine signaling 1 (SOCS1)/nuclear factor (NF)-κB pathway by inhibiting lysine demethylase 5A (KDM5A).
Paper: Extracellular Vesicle-Encapsulated miR-29b-3p Released From Bone Marrow-Derived Mesenchymal Stem Cells Underpins Osteogenic Differentiation. Xueliang Zhang, et al. Front Cell Dev Biol. 2020;8:581545. PMC7862561, F6
Pathway figure: Schematic map displayed the underlying mechanism concerning extracellular vesicle (EV)-encapsulated miR-29b-3p-derived from bone marrow-derived mesenchymal stem cells (BMSCs) in osteoporosis
